Organism: Gluconacetobacter diazotrophicus (strain ATCC 49037 / DSM 5601 / CCUG 37298 / CIP 103539 / LMG 7603 / PAl5)

Sub-pathway: deamido-NAD(+) from nicotinate D-ribonucleotide
Step 1 of 1: Probable nicotinate-nucleotide adenylyltransferase, gene nadD (GDI0941), UniProt A9HC14, EC 2.7.7.18
  nicotinate beta-D-ribonucleotide + ATP + H(+) = deamido-NAD(+) + diphosphate [RHEA:22860]
  Function: Catalyzes the reversible adenylation of nicotinate mononucleotide (NaMN) to nicotinic acid adenine dinucleotide (NaAD).
  Evidence for the pathway: by sequence model

Pathway: NAD(+) biosynthesis (cofactor biosynthesis) in Gluconacetobacter diazotrophicus (strain ATCC 49037 / DSM 5601 / CCUG 37298 / CIP 103539 / LMG 7603 / PAl5).
